HIV Infection

Organism: Homo sapiens
Source: Reactome R-HSA-162906; GO: viral process (GO:0016032)

The global pandemic of Human Immunodeficiency Virus (HIV) infection has resulted in tens of millions of people infected by the virus and millions more affected. UNAIDS estimates around 40 million HIV/AIDS patients worldwide with 75% of them living in sub-Saharan Africa. The primary method of HIV infection is by sexual exposure while nonsexual HIV transmission also can occur through transfusion with contaminated blood products, injection drug use, occupational exposure,accidental needlesticks or mother-to-child transmission. HIV damages the immune system, leaving the infected person vulnerable to a variety of "opportunistic" infections arising from host immune impairment (Hare, 2004).
HIV-1 and the less common HIV-2 belong to the family of retroviruses. HIV-1 contains a single-stranded RNA genome that is 9 kilobases in length and contains 9 genes that encode 15 different proteins. These proteins are classified as: structural proteins (Gag, Pol, and Env), regulatory proteins (Tat and Rev), and accessory proteins (Vpu, Vpr, Vif, and Nef) (Frankel and Young,1998).
HIV infection cycle can be divided into two phases:
1. An Early phase consisting of early events occuring after HIV infection of a susceptible target cell and a
2. Late phase comprising the later events in the HIV-infected cell resulting in the assembly of new infectious virions. The section titled HIV lifecycle consists of annotations of events in these two phases.
The virus has developed various molecular strategies to suppress the antiviral immune responses (innate, cellular and humoral) of the host. HIV-1 viral auxiliary proteins (Tat, Rev, Nef, Vif, Vpr and Vpu) play important roles in these host-pathogen interactions (Li et al.,2005). The section titled Host interactions of HIV factors highlights these complex post-infection processes.
PMID: 9759480, 16354571

Parent pathway: Viral Infection Pathways
Sub-pathways:
- Host Interactions of HIV factors
- HIV Life Cycle

Genes (sub-pathways included) (220): 9502, AAAS, ADRM1, AP1B1, AP1G1, AP1M1, AP1M2, AP1S1, AP1S2, AP1S3, AP2A1, AP2A2, AP2B1, AP2M1, AP2S1, APOBEC3G, ARF1, ATP6V1H, B2M, BANF1, BTRC, CCNH, CCNK, CCNT1, CCNT2, CCR5, CD247, CD28, CD4, CD8B, CDK7, CDK9, CHMP2A, CHMP2B, CHMP3, CHMP4A, CHMP4B, CHMP4C, CHMP5, CHMP6, CHMP7, CTDP1, CUL5, CXCR4, DOCK2, ELL, ELMO1, ELOA, ELOA2, ELOB, ELOC, ERCC2, ERCC3, FEN1, FURIN, FYN, GTF2A1, GTF2A2, GTF2B, GTF2E1, GTF2E2, GTF2F1, GTF2F2, GTF2H1, GTF2H2, GTF2H3, GTF2H4, GTF2H5, HCK, HLA-A, HMGA1, KPNA1, KPNB1, LCK, LIG1, LIG4, MNAT1, MVB12A, MVB12B, NCBP1, NCBP2, NDC1, NEDD4L, NELFA, NELFB, NELFCD, NELFE, NMT1, NMT2, NPM1, NUP107, NUP133, NUP153, NUP155, NUP160, NUP188, NUP205, NUP210, NUP214, NUP35, NUP37, NUP42, NUP43, NUP50, NUP54, NUP58, NUP62, NUP85, NUP88, NUP93, NUP98, PACS1, PAK2, PDCD6IP, POLR2A, POLR2B, POLR2C, POLR2D, POLR2E, POLR2F, POLR2G, POLR2H, POLR2I, POLR2J, POLR2K, POLR2L, POM121, POM121C, PPIA, PSIP1, PSMA1, PSMA2, PSMA3, PSMA4, PSMA5, PSMA6, PSMA7, PSMB1, PSMB2, PSMB3, PSMB4, PSMB5, PSMB6, PSMB7, PSMC1, PSMC2, PSMC3, PSMC4, PSMC5, PSMC6, PSMD1, PSMD11, PSMD12, PSMD13, PSMD14, PSMD2, PSMD3, PSMD6, PSMD7, PSMD8, RAC1, RAE1, RAN, RANBP1, RANBP2, RANGAP1, RBX1, RCC1, RNGTT, RNMT, RPS27A, SEC13, SEH1L, SEM1, SKP1, SLC25A4, SLC25A5, SLC25A6, SSRP1, SUPT16H, SUPT4H1, SUPT5H, TAF1, TAF10, TAF11, TAF12, TAF13, TAF15, TAF1L, TAF2, TAF3, TAF4, TAF4B, TAF5, TAF6, TAF7, TAF7L, TAF8, TAF9, TAF9B, TBP, TCEA1, TPR, TSG101, UBA52, UBAP1, UBB, UBC, VPS28, VPS37A, VPS37B, VPS37C, VPS37D, VPS4A, VPS4B, VTA1, XPO1, XRCC4, XRCC5, XRCC6
HIV-1 M:B_HXB2R genes: env, gag, gag-pol, nef, rev, tat, vif, vpr, vpu
Human immunodeficiency virus 1 genes: EMBL:AF033819